quinoline-4,8-diol (Homo sapiens): relations recorded in Recon X
The pairs below are inferred automatically from reactions and complexes. Any citations are for those, not for the pair itself.

quinoline-4,8-diol is produced from 3-hydroxykynurenamine [PMID 8920635, 9653080, 15035803].